Caption: Cartoon representation of ETS TF motifs in enhancer regions upregulating genes involved in fatty acid oxidation (ACADs, Hadh), TCA flux (Fh), electron transport (subunits of complexes I-V), and endothelial pathways, which all support efficient oxidative metabolism in HCR skeletal muscle. Gene symbols followed with the symbol ‘+’ indicate that multiple genes within that family are targeted. TFP = trifunctional protein
Paper: Integrative multi-omics uncovers skeletal muscle enhancer programming of cardiorespiratory fitness. Anne M. Weitzel, et al. bioRxiv. 2025 Oct 03;NA(NA). PMC12621784, F7
Pathway figure: ETS-mediated regulation of mitochondrial energy metabolism genes supports oxidative efficiency in high CRF muscle
